A compound

Properties:
* Formula: C8H19O3PS2
* Exact mass: 258.0513
* Mol weight: 258.3384

Classification:
* Pesticides > Obsolete pesticides > Insecticides > Organophosphorus insecticides

The compound described above: Demeton-S
KEGG compound C18978

Cross-references:
* CAS: 126-75-0
* PubChem: 124489650
* ChEBI: 82117
